Curated chemical-gene interactions, Comparative Toxicogenomics Database
Organism: Mus musculus

The compound results in decreased activity of protein:
- Nr1h3 (PMID 22607622)

The compound results in increased expression of protein:
- Stat1 (PMID 17507688)

Interactions in context:
- the compound inhibits the reaction [kuwanon G results in increased expression of ABCB1 protein] (PMID 29355567)
- the compound inhibits the reaction [kuwanon G results in increased expression of ABCG1 protein] (PMID 29355567)
- the compound inhibits the reaction [Simvastatin results in decreased phosphorylation of AKT1 protein] (PMID 33034787)
- the compound inhibits the reaction [Simvastatin inhibits the reaction [TNF protein inhibits the reaction [BMP2 results in increased expression of RUNX2 mRNA]]] (PMID 18310456)
- the compound inhibits the reaction [Simvastatin inhibits the reaction [IFNG results in increased expression of CD40 mRNA]] (PMID 17507688)
- the compound inhibits the reaction [Simvastatin inhibits the reaction [IFNG results in increased expression of CD40 protein]] (PMID 17507688)
- the compound inhibits the reaction [Resveratrol results in increased expression of CYP7A1 mRNA] (PMID 22607622)
- the compound inhibits the reaction [Lovastatin results in increased expression of FBXO32 mRNA] (PMID 19406843)
- the compound inhibits the reaction [Lovastatin results in increased expression of FBXO32 protein] (PMID 19406843)
- the compound inhibits the reaction [Simvastatin results in decreased phosphorylation of and affects the localization of FOXO1 protein] (PMID 33034787)
- the compound inhibits the reaction [lipopolysaccharide, E coli O55-B5 results in increased expression of IL12B protein] (PMID 15187114)
- the compound inhibits the reaction [Simvastatin promotes the reaction [[Lipopolysaccharides co-treated with TNF] results in increased expression of IL6 protein]] (PMID 17729120)
- the compound inhibits the reaction [Simvastatin results in decreased expression of IRF4 mRNA] (PMID 33034787)
- the compound inhibits the reaction [Simvastatin results in decreased expression of IRF4 protein] (PMID 33034787)
- the compound inhibits the reaction [Simvastatin results in decreased expression of LEP mRNA] (PMID 19254925)
- the compound inhibits the reaction [Simvastatin results in decreased secretion of LEP protein] (PMID 19254925)
- the compound inhibits the reaction [Simvastatin results in increased expression of MSTN mRNA] (PMID 33034787)
- the compound inhibits the reaction [Simvastatin results in increased expression of MSTN protein] (PMID 33034787)
- the compound inhibits the reaction [Simvastatin inhibits the reaction [TNF affects the localization of RHOA protein]] (PMID 18310456)
- the compound inhibits the reaction [Simvastatin results in decreased expression of STAT1 mRNA] (PMID 17507688)
- the compound inhibits the reaction [Simvastatin results in decreased expression of STAT1 protein] (PMID 17507688)
- the compound inhibits the reaction [Simvastatin promotes the reaction [[Lipopolysaccharides co-treated with TNF] results in increased abundance of Nitric Oxide]] (PMID 17729120)

Effects on cell and tissue processes:
- the compound inhibits the reaction [Alendronate results in increased apoptotic process], in Macrophages (PMID 9556058)
- the compound inhibits the reaction [mevastatin results in increased apoptotic process], in Macrophages (PMID 9556058)
- the compound inhibits the reaction [[Simvastatin co-treated with Lipopolysaccharides] results in increased apoptotic process], in Macrophages, Cell Line (PMID 16325779)
- the compound inhibits the reaction [Simvastatin results in increased apoptotic process], in Colon, Cell Line, Tumor (PMID 20883752)
- the compound inhibits the reaction [[Simvastatin co-treated with FAS co-treated with TNF] results in increased cell death], in Liver, Endothelial Cells, Cells, Cultured (PMID 19932975)
- the compound inhibits the reaction [Simvastatin results in increased cell death], in Liver, Endothelial Cells, Cells, Cultured (PMID 19932975)
- the compound inhibits the reaction [kuwanon G inhibits the reaction [malondialdehyde-low density lipoprotein, human results in increased positive regulation of lipid transport]], in RAW 264.7 Cells (PMID 29355567)
- the compound inhibits the reaction [Simvastatin results in increased response to oxidative stress], in Colon, Cell Line, Tumor (PMID 20883752)

Compound: geranylgeranyl pyrophosphate (MeSH C002963)
